Pathway figure: p38gamma MAPK-promoted EMT
Paper: Role of p38γ MAPK in Regulation of EMT and Cancer Stem Cells. Mei Xu, et al. Biochim Biophys Acta Mol Basis Dis. 2018 Nov;1864(11):3605-3617. PMC6428452, F8
Automatic matches of the figure's words to Homo sapiens gene names (unchecked): ERBB4, ERBB2, GATA3, SUZ12

Caption: Signaling pathway for p38γ MAPK-promoted EMT. p38γ MAPK is activated by its upstream receptor kinases, such as ErbB2 and ErbB4 [, , ]. The activation of p38γ MAPK destabilizes GATA3 by ubiquitin-proteasome-dependent degradation. Decreased levels of GATA3 causes the down-regulation of miR-200b, a negative regulator of Suz12. Suz12 is a promoter of EMT and CSC in breast cancer cells; therefore, down-regulation of miR-200b may promote EMT and CSC through the induction of Suz12. Alternatively, GATA3 may promote EMT and CSC through other miRNAs or unknown mechanisms (dotted lines)[–]. miR-200b could also promote EMT in breast cancer cells through mechanisms independent of Suz12 (dotted lines) [].
